IQGAP1 control of centrosome function defines distinct variants of triple negative breast cancer
IQGAP1 control of centrosome function defines distinct variants of triple negative breast cancer. Mahasin A. Osman, et al. Oncotarget. 2020 Jun 30;11(26):2493-2511. PMC7335670, F7

Balanced phosphorylation-dephosphorylation cycling and dynamic localization normally couples centrosome size and division. Right: chronically unphosphorylated IQGAP1(dominant negative), activates a novel rewired Erk-Mnk1-JNK-Akt1-β-catenin signaling pathway and displaces IQGAP1 (red) from the nuclear envelope, thereby diminishing centrosome-nuclear transport- via nuclear pore complex (NPC)- known to be required for centrosome division [], leading to enlarged centrosome. These events alter BRCA1 centrosome-nuclear distribution, causing cytosolic aggregates seen in certain variants of TNBC and other cancers. Left: Chronically phosphorylated IQGAP1 (dominant active) activates Mnk1, suppresses β-catenin expression and nuclear translocation, enhances centrosome-nuclear transport, thereby leading to centrosome amplification seen in certain variants of TNBC and other cancers. Accordingly, IQGAP1 generates cancers by, at least, two context-dependent pathways and can serve as a common therapeutic target or biomarker in heterogenous cancers like TNBC.

Automatic matches of the figure's words to Homo sapiens gene names (unchecked): IQGAP1, CTNNB1, AKT1
Automatic matches of the figure's words to Mus musculus gene names (unchecked): Iqgap1, Ctnnb1, Akt1
